Kinetic measurements of one enzymatic reaction
Neisseria meningitidis: alpha-N-acetylneuraminate alpha-2,8-sialyltransferase (EC 2.4.99.8), siaD (Q51281). Source: Biochemical characterization of a Neisseria meningitidis polysialyltransferase reveals novel functional motifs in bacterial sialyltransferases (PMID 17662040).
  - forward direction; rate law Michaelis-Menten; recombinant; pH 7.5, 30 °C; concentration(Colominic acid(non-reducing N- or O-acylneuraminyl residue)) 0.28 mg/ml, Vmax 0.00043 ± 6e-05 mol s^-1 g^-1, concentration(CMP-N-acetylneuraminate) 6.2e-05 to 0.002 M, Km(CMP-N-acetylneuraminate) 0.00042 ± 3e-05 M
  - forward direction
  - forward direction; recombinant; pH 7.5, 30 °C; Km(Colominic acid(non-reducing N- or O-acylneuraminyl residue)) 0.00063 ± 0.0001 M, concentration(CMP-N-acetylneuraminate) 0.001 M

Reaction: CMP-N-acetylneuraminate + Colominic acid(non-reducing N- or O-acylneuraminyl residue) <-> Unknown + CMP (SABIO-RK)